MNXR170868: reaction in the MetaNetX namespace

Reaction: L-arginyl-[RCC1 domain-containing protein] (MNXM1090976) + 2-oxoglutarate (MNXM1368744) + O2 (MNXM735438) = (3R)-3-hydroxy-L-arginyl-[RCC1 domain-containing protein] (MNXM1090977) + CO2 (MNXM13) + succinate (MNXM25)
Not balanced or not checked.
Compounds:
- L-arginyl-[RCC1 domain-containing protein] (MNXM1090976; rheaG:14842)
- 2-oxoglutarate (MNXM1368744; chebi:16810), C5H4O5, charge -2, SMILES O=C([O-])CCC(=O)C(=O)[O-]
- O2 (MNXM735438; chebi:15379), O2, charge 0, SMILES O=O
- (3R)-3-hydroxy-L-arginyl-[RCC1 domain-containing protein] (MNXM1090977; rheaG:14843)
- CO2 (MNXM13; chebi:16526), CO2, charge 0, SMILES O=C=O
- succinate (MNXM25; chebi:30031), C4H4O4, charge -2, SMILES O=C([O-])CCC(=O)[O-]

The same reaction in each source database:
- Rhea 57164: L-arginyl-[RCC1 domain-containing protein] + 2-oxoglutarate + O2 = (3R)-3-hydroxy-L-arginyl-[RCC1 domain-containing protein] + succinate + CO2
